Organism: Homo sapiens
Source: CellChatDB complex, pathway

Members (8):
- PLXND1, SEMA3A, SEMA3B, SEMA3C, SEMA3D, SEMA3E, SEMA3F, SEMA3G

Category: SEMA3